phosphoaspirin
Homo sapiens, Comparative Toxicogenomics Database, MeSH C527365

Phosphoaspirin results in decreased activity of protein:
- NFKB1 (PMID 18922898)

Interactions in context:
- Acetylcysteine inhibits the reaction [phosphoaspirin results in decreased activity of NFKB1 protein] (PMID 18922898)
- TXN1 results in increased susceptibility to phosphoaspirin (PMID 18922898)

Effects on cell and tissue processes:
- phosphoaspirin results in decreased cell population proliferation, in Jurkat Cells (PMID 21175575)
